Lipopolysaccharide biosynthesis in Mannheimia haemolytica (Pasteurella haemolytica)

Class: Bacterial outer membrane biogenesis

Member: 2-dehydro-3-deoxyphosphooctonate aldolase, gene kdsA, UniProt P95514, EC 2.5.1.55
  D-arabinose 5-phosphate + phosphoenolpyruvate + H2O = 3-deoxy-alpha-D-manno-2-octulosonate-8-phosphate + phosphate [RHEA:14053]
  Location: Cytoplasm
